Gng3 (MGI:MGI:102704)
Organism: Mus musculus
Type: Gene Ontology causal activity model

Annotated activities:
- Gng3 has GTPase activity [PMID 2122451]
- Gng3 acts causally upstream of or within G protein-coupled receptor signaling pathway [PMID 2122451]
Other statements:
- Gng3 (located in cell body) [PMID 11685543]
- Gng3 (located in dendrite) [PMID 11685543]
- Gng3 (located in postsynaptic density) [PMID 17114649]
- Gng3 (part of heterotrimeric G-protein complex) [PMID 2122451]